Caption: Metabolic pathway of 10-formyl-H4folate formed from H4folate and [ring 2-carbon]histidine, [3-carbon]serine, [2-carbon]glycine, and formate. Key folate-metabolizing enzymes include the following: 1) formiminotransferase-cyclodeaminase, 2) the glycine-cleavage system, 3) SHMT, and 4) 10-formyl-H4folate synthetase. 10-formyl-H4folate is incorporated into C2 and C8 of the purine ring by GAR and AICAR transformylases, respectively. AICAR, 5′-phosphoribosyl-5-aminoimidazole-4-carboxamide; GAR, 5′-phosphoribosyl-glycinamide; H4folate, tetrahydrofolate; SHMT, serine hydroxylmethyltransferase; 10-formyl-H4folate, 10-formyltetrahydrofolate. Reproduced from reference () with permission.
Paper: Folate-Dependent Purine Nucleotide Biosynthesis in Humans. Joseph E Baggott, et al. Adv Nutr. 2015 Sep;6(5):564-571. PMC4561830, F2
Pathway figure: Metabolic pathway of 10-formyl-H4folate formed from H4folate and [ring 2-carbon]histidine, [3-carbon]serine, [2-carbon]glycine, and formate
